MetaCyc pathway: N-acetylneuraminate and N-acetylmannosamine degradation I

4 reactions in ModelSEED biochemistry, ordered through shared intermediates.

1. rxn01506 | N-Acetyl-D-glucosamine 6-phosphate 2-epimerase | N-Acetyl-D-glucosamine 6-phosphate <=> N-Acetylmannosamine 6-phosphate | EC 5.1.3.9; dG'0 0.5 +/- 0.0 kcal/mol (openTECR)
2. rxn01951 | ATP:N-acyl-D-mannosamine 6-phosphotransferase | ATP + N-Acetyl-D-mannosamine <=> ADP + H+ + N-Acetylmannosamine 6-phosphate | EC 2.7.1.60
3. rxn20272 | NANK-RXN.c | ATP + N-acetyl-beta-D-mannosamine <=> ADP + H+ + N-Acetylmannosamine 6-phosphate | EC 2.7.1.60; dG'0 -1.9 +/- 0.8 kcal/mol (eQuilibrator)
4. rxn19038 | sialic aldolase | Neu5Ac <=> Pyruvate + N-acetyl-beta-D-mannosamine | EC 4.1.3.3; dG'0 1.7 +/- 0.4 kcal/mol (openTECR)

Classes: Amine and Polyamine Degradation; Sugar Degradation; Carboxylate Degradation; Carbohydrate Degradation; Degradation/Utilization/Assimilation

Contained in: superpathway of N-acetylglucosamine, N-acetylmannosamine and N-acetylneuraminate degradation; superpathway of N-acetylneuraminate degradation

Contains: N-acetylneuraminate and N-acetylmannosamine degradation II